Relations of Homo sapiens GADD45A in Comparative Toxicogenomics Database, through Pathway Commons
This database curates links between chemicals and genes. Its gene-to-gene pairs are inferred by rule, often only because both genes are linked to the same chemical, so the cited papers may not show a direct effect.

GADD45A controls expression of CASP3 [PMID 25469469]; CCND1 [PMID 26095818]; CCND3 [PMID 26095818]; CDK6 [PMID 26095818].
GADD45A has its expression controlled by BMP4 [PMID 34480604]; BRCA1 [PMID 17189429, 17700520, 25522274]; CDKN1A [PMID 18483502]; CYP3A4 [PMID 33884520]; DAPK1 [PMID 30177839]; EGF [PMID 34480604]; EGR1 [PMID 27720869]; ETS1 [PMID 30177839]; FGF1 [PMID 34480604]; FGF2 [PMID 34480604]; FGF9 [PMID 34480604]; GPX1 [PMID 16814109]; HGF [PMID 34480604]; IKBKB [PMID 30177839]; INHBA [PMID 34480604]; JUN [PMID 25469469]; MCL1 [PMID 37760451]; NAT10 [PMID 35877022]; NCL [PMID 25561743]; NOG [PMID 27188386]; NQO1 [PMID 21034357]; PLK1 [PMID 20655883]; PPARA [PMID 19710929]; TGFB1 [PMID 30165855]; TNF [PMID 30096344].
GADD45A has its expression controlled by TP53 [PMID 9041188, 14976264, 15016801, 15186775, 17982676, 18250150 and 4 more]; TP73 [PMID 37760451]; TRPV1 [PMID 17332266]; WNT3A [PMID 34480604]; XPA [PMID 18585952].
GADD45A has its state changed by NCL [PMID 25561743]; SLC19A3 [PMID 25469469, 26528626]; SLC22A1 [PMID 9260930, 11388889, 12110607, 16141367, 16142924, 19239227 and 6 more]; SLC22A2 [PMID 9260930, 12110607, 16141367, 17220237, 19740083, 20924140 and 3 more]; SLC22A23 [PMID 25469469, 28597291]; SLC22A3 [PMID 9830022, 10966924, 12110607, 12411423, 16141367, 20562519 and 4 more]; SLC29A4 [PMID 20858707, 25469469]; SLC47A1 [PMID 22419765, 25469469]; SLC47A2 [PMID 22419765, 25469469]; SLC6A2 [PMID 24841869, 25469469, 29908239]; SLC6A3 [PMID 17250655, 24841869, 25469469, 29908239]; SNCA [PMID 19032594, 25469469].
GADD45A is affected by (-)-demecolcine [PMID 23649840]; (-)-epigallocatechin 3-gallate [PMID 22079256]; (-)-quinic acid [PMID 21751221]; (1S)-bornane-2,3-dione [PMID 26658076]; (S)-naringenin [PMID 36235125]; 1-methylphenanthrene [PMID 17690111]; 1-naphthyl isothiocyanate [PMID 27344345]; 14-Deoxy-11,12-didehydroandrographolide [PMID 22101062]; 17beta-estradiol [PMID 14664709, 15289156, 15598610, 16474171, 19167446, 20660070 and 7 more]; 2,2',4,4'-Tetrabromodiphenyl ether [PMID 19095052]; 2,3,7,8-tetrachlorodibenzodioxine; 2,4,6-trinitrotoluene [PMID 11409192]; 2,4-dinitrotoluene [PMID 11409192, 16705839]; 2,6-dichloroindophenol [PMID 21034357]; 2,6-dinitrotoluene [PMID 16705839]; 2-(2-amino-3-methoxyphenyl)chromen-4-one; 2-methylcholine [PMID 21179406]; 3,4,8-Trimethyl-1H,2H,3H-imidazo[4,5-F]quinoxalin-2-imine [PMID 23810796]; 3-chloropropane-1,2-diol [PMID 28070108]; 4,4'-sulfonyldiphenol [PMID 33312107]; 4-(4-Hydroxyphenyl)-2-butanol [PMID 26867644]; 4-hydroxyphenyl retinamide [PMID 16570282, 16671099]; 5-aza-2'-deoxycytidine [PMID 18472964, 19190346, 23300844]; 5-azacytidine [PMID 19190346]; 5-chloro-7-iodoquinolin-8-ol [PMID 22627294].
GADD45A is affected by 5-fluorouracil [PMID 15205334, 16709241, 17982676, 19003803, 19098008, 22525470 and 1 more]; 8-Br-cAMP [PMID 16709600]; 9,11,13-octadecatrienoic acid [PMID 15961301]; Arsenic Trioxide [PMID 11678611, 15493360, 15761015, 17374990, 17530438, 20458559 and 4 more]; Aurin [PMID 25477506]; Bardoxolone methyl [PMID 34480604]; CD437 [PMID 17474084]; CH-223191 [PMID 24361490]; CHIR 99021 [PMID 34480604]; Copper [PMID 20971185, 30911355]; D-penicillamine [PMID 22843330]; Delta(9)-tetrahydrocannabinol [PMID 16039398, 16616335, 21542829, 26504004]; Diallyl sulfide [PMID 17125941, 17937621, 24650757]; Dibenz[a,j]acridine [PMID 31051210]; Diglycolic acid [PMID 29890265]; Dithiothreitol [PMID 17332266]; Docetaxel [PMID 33770205]; Enterolactone [PMID 19167446]; Glyphosate [PMID 31295307, 31874349]; L-ascorbic acid [PMID 34480604]; L-ascorbic acid 2-phosphate [PMID 34480604]; Lactic Acid [PMID 30851411]; Licochalcone B [PMID 33647349]; MeIQx [PMID 23810796]; N(alpha)-methyl-L-tryptophan [PMID 31054353].
GADD45A is affected by N,N,N',N'-tetrakis(2-pyridylmethyl)ethylenediamine [PMID 33645215]; N-acetyl-L-cysteine [PMID 18849615, 26867644]; N-methyl-4-phenylpyridinium [PMID 16026605, 25469469]; N-nitrosodimethylamine [PMID 15890375, 19031421]; Nodularin [PMID 30562542]; Nonidet P-40 [PMID 26552463]; Nutlin-3 [PMID 19098008]; Paraoxon-methyl [PMID 18418871]; Pentoxifylline [PMID 18851957]; PhIP [PMID 23810796]; Ptaquiloside [PMID 22143989]; Resveratrol [PMID 15280659, 16081268, 16624241, 17261084, 20797428, 23525482]; Rosiglitazone [PMID 25596134]; S-(1,2-dichlorovinyl)-L-cysteine [PMID 33725128, 36576512]; SB 203580; Salinomycin [PMID 34806536]; Selenium [PMID 19244175]; Silver [PMID 26014281, 26028148, 27131904, 28568508]; Vincristine [PMID 20624997, 23649840]; Vitamin E [PMID 19244175]; XAV939 [PMID 34480604]; Zinc deficiency [PMID 15226459]; acetylsalicylic acid [PMID 20514442]; acridines [PMID 31051210]; acrylamide [PMID 32763439].
GADD45A is affected by actinomycin D [PMID 17616671, 21527772]; adefovir pivoxil [PMID 25596134]; aflatoxin B1 [PMID 15890375, 21641981, 22100608, 23052194, 27153756, 29445054 and 3 more]; aldehyde [PMID 25014914]; all-trans-retinoic acid [PMID 15498508, 15699255]; allyl isothiocyanate [PMID 17937621]; alpha phellandrene [PMID 25075043]; amiodarone [PMID 19774075]; anthra[1,9-cd]pyrazol-6(2H)-one [PMID 25469469]; antimycin A [PMID 19304788, 33512557]; aristolochic acid A [PMID 33212167]; arotinoid acid [PMID 34480604]; arsenic trichloride [PMID 16283526, 16421274, 16814109, 18942077]; arsenite(3-) [PMID 17616671, 18585952, 23396362, 24457827, 30177839]; artenimol [PMID 21547369]; asbestos [PMID 21563230]; atrazine [PMID 11678611, 22378314]; benzene [PMID 11896287, 12928149, 20359517]; benzo[a]pyrene [PMID 15735009, 17690111, 18418871, 19428948, 20064835, 20106945 and 13 more]; benzo[a]pyrene diol epoxide I [PMID 20382639, 27694624, 28593498]; benzo[b]fluoranthene [PMID 17690111]; benzyl isothiocyanate [PMID 17937621]; bicalutamide [PMID 15638997]; bis(2-chloroethyl) sulfide [PMID 12884408, 15674843, 18988085, 25102026, 33491125]; bisphenol A [PMID 16474171, 20678512, 21277958, 30816183, 30903817, 32244372 and 4 more].
GADD45A is affected by bisphenol F [PMID 32244372, 33312107, 33465250]; bortezomib [PMID 20830808, 20977926]; butan-1-ol [PMID 29432896]; butanal [PMID 26079696]; cadmium atom [PMID 17174997, 21172416, 24284285]; cadmium dichloride [PMID 12160620, 17174997, 19010381, 21457566, 25596134, 26260164 and 1 more]; caffeic acid [PMID 27720869]; calcitriol [PMID 16002434]; camptothecin [PMID 24792648, 30581319]; cannabidiol [PMID 21542829, 26504004, 36519830]; capsaicin [PMID 19502594]; carbamazepine [PMID 24752500]; carbonyl cyanide p-trifluoromethoxyphenylhydrazone [PMID 16039398]; chelator [PMID 30911355]; chloroacetaldehyde [PMID 25596134]; chloropicrin [PMID 26352163]; cidofovir anhydrous [PMID 25596134]; cisplatin [PMID 16797627, 18289764, 18483502, 19003803, 20655883, 21274007 and 11 more]; cobalt dichloride [PMID 19320972, 19376846, 24386269, 25281833]; copper(II) chloride [PMID 17211630]; copper(II) oxide [PMID 32285662]; copper(II) sulfate [PMID 19549813]; cortisol [PMID 34480604]; coumestrol [PMID 19167446]; crocidolite asbestos [PMID 12839939, 18687144, 29523930].
GADD45A is affected by curcumin [PMID 16101141, 18299980, 18719366]; cyclophosphamide [PMID 18246545, 29445054]; cyclosporin A [PMID 19224547, 20106945, 25562108, 25596134, 26260164, 27344345 and 1 more]; cylindrospermopsin [PMID 21607682, 23726867, 32244372]; cypermethrin [PMID 22528246, 27704156]; cytarabine [PMID 33770205]; deguelin [PMID 33512557]; demethoxycurcumin [PMID 33582110]; deoxynivalenol [PMID 30169763, 31863870]; desferrioxamine B [PMID 10397746, 11468187]; diallyl trisulfide [PMID 17937621]; dibenzo[a,l]pyrene [PMID 15735009, 16269432, 17690111]; dichloromethane [PMID 20359517]; diclofenac [PMID 18172885, 19022234, 24752500]; dicrotophos [PMID 28302478]; diethyl maleate [PMID 33545341, 34480604]; diethylstilbestrol [PMID 15289156, 15545218, 15890375, 16636312, 25242112, 36621641]; dimethyl sulfoxide [PMID 24834073]; dimethylarsinic acid [PMID 23994116]; dioxygen [PMID 25596134]; diquat [PMID 21172416]; disodium selenite [PMID 16705456]; dorsomorphin [PMID 27188386]; doxorubicin [PMID 12187937, 15205334, 22712078, 25529476, 28940058, 29803840 and 2 more]; endosulfan [PMID 25569846, 29391264, 29705383].
GADD45A is affected by ethanol [PMID 29432896]; ethyl methanesulfonate [PMID 23649840]; ethylbenzene [PMID 20359517]; ethylparaben [PMID 37690743]; etoposide [PMID 21527772, 29397400, 30177839, 31542801]; fenthion [PMID 21538558]; flame retardant [PMID 26808241, 30133003]; folic acid [PMID 24657277, 30581319]; formaldehyde [PMID 18849615, 20655997, 23649840]; fotemustine [PMID 25125662]; fumonisin B1 [PMID 31891755]; furazolidone [PMID 26095818]; gefitinib [PMID 16685379]; genistein [PMID 12075121, 15289156, 16474171, 26865667]; gold molecular entity [PMID 30096344]; hydrogen chloride [PMID 15046208]; hydrogen peroxide [PMID 16814109, 19902159, 21751221]; hydroquinone [PMID 23416264]; hydroxytyrosol [PMID 12482581]; hydroxyurea [PMID 18647660, 27208086]; iprodione [PMID 16696176]; iron dichloride [PMID 35984750]; isobutanol [PMID 29432896]; lead nitrate [PMID 14971657]; leflunomide [PMID 24136188, 28988120].
GADD45A is affected by leptomycin B [PMID 20803015]; linalool [PMID 19922762]; lipopolysaccharide [PMID 28070326]; lupeol [PMID 27235710]; mancozeb [PMID 27235710]; medroxyprogesterone acetate [PMID 16709600]; mercury dibromide [PMID 26272509, 27188386]; metformin [PMID 19022234, 25596134]; methotrexate [PMID 18483502, 21678067, 24657277, 33770205]; methyl methanesulfonate [PMID 21527772, 23649840, 30581319]; methylarsonous acid [PMID 20886546]; methylisothiazolinone [PMID 31629900]; methylmercury chloride [PMID 20061341, 23179753, 26272509, 27188386, 28001369]; methyltestosterone [PMID 27344345]; mitomycin C [PMID 18647660]; myristicin [PMID 24792648]; naphthoquinone [PMID 23811387]; nickel dichloride [PMID 12839937, 23536762, 23566959]; nitenpyram [PMID 35568224]; nonivamide [PMID 17332266]; norethisterone acetate [PMID 22217510]; o-xylene [PMID 20359517]; ochratoxin A [PMID 12700408, 30008028, 30559759, 30763683]; oxaliplatin [PMID 16227409]; p-chloromercuribenzoic acid [PMID 26272509, 27188386].
GADD45A is affected by panobinostat [PMID 23681230, 26272509, 27188386]; paracetamol [PMID 11264010, 12540782, 15120968, 17202762, 18346771, 18544908 and 7 more]; paraquat [PMID 12595580, 15246999, 17935786, 18836921, 19526292, 20883675 and 2 more]; parathion-methyl [PMID 18418871]; pentanal [PMID 26079696]; perfluorononanoic acid [PMID 32588087]; pesticide [PMID 21538558]; phenethyl isothiocyanate [PMID 17937621]; phenobarbital [PMID 19159669, 23091169]; phenylmercury acetate [PMID 26272509, 27188386]; phorbol 13-acetate 12-myristate [PMID 10910055]; picoxystrobin [PMID 33512557]; pinostrobin [PMID 37777166]; pinosylvin [PMID 23333577]; pirinixic acid [PMID 19710929]; polychlorobiphenyl [PMID 16474171]; potassium bromate [PMID 30008028, 30559759]; potassium chromate [PMID 22079256]; potassium dichromate [PMID 18332044]; progesterone [PMID 18037150, 20660070, 20726854]; propanal [PMID 26079696]; pyrethrins [PMID 35321623]; quartz [PMID 27917503]; quercetin [PMID 16211300, 21632981, 23727915, 36982678]; quinomethionate [PMID 15387888].
GADD45A is affected by raspberry ketone [PMID 26867644]; rotenone [PMID 17702527, 19304788, 33512557]; sarin [PMID 19522546]; sertraline [PMID 24865413]; silicon dioxide [PMID 25895662]; sodium arsenite [PMID 10910055, 11353140, 12016162, 12760830, 14514659, 16322246 and 7 more]; sulforaphane [PMID 17937621, 26833863]; sulindac [PMID 11906190]; sunitinib [PMID 31533062]; tamibarotene [PMID 15498508]; tamoxifen [PMID 15604281, 20549698, 24758408]; tebufenpyrad [PMID 33512557]; temozolomide [PMID 31758290]; terbufos [PMID 21538558]; tetraphene [PMID 22236718, 31051210]; thapsigargin [PMID 17332266, 29453283, 33770205]; thifluzamide [PMID 33512557]; thiostrepton [PMID 22321511]; titanium dioxide [PMID 21067279]; tobramycin [PMID 26260164]; toluene [PMID 20359517]; torcetrapib [PMID 23228038]; trichloroethene [PMID 17190186, 20359517, 33387578]; trichostatin A [PMID 15901671, 24935251, 26272509, 27188386]; troglitazone [PMID 11068018, 15064713, 19022234, 19631733].
GADD45A is affected by tunicamycin [PMID 29453283]; uranium atom [PMID 14971665]; valproic acid [PMID 15901671, 19101580, 19136453, 24383497, 26272509, 27188386 and 2 more]; zerumbone [PMID 36122806]; zinc dichloride [PMID 33645215]; zinc pyrithione [PMID 21424779]; zinc sulfate [PMID 15226459]; zoledronic acid [PMID 24714768, 25596134].
GADD45A is in a complex with ELAVL1; JUN; NCL.